pyrimidine-5'-nucleotide nucleosidase
Rhea reaction RHEA:13425

Enzyme classification: EC 3.2.2.10, pyrimidine-5'-nucleotide nucleosidase
Equation: a pyrimidine ribonucleoside 5'-phosphate + H2O = a pyrimidine nucleobase + D-ribose 5-phosphate
Left side:
- a pyrimidine ribonucleoside 5'-phosphate [pyrimidine ribonucleoside 5'-monophosphate(2−)]: CHEBI:138238; formula C9H8N2O7PR4, charge -2; SMILES *C1=NC(=*)N([C@@H]2O[C@H](COP(=O)([O-])[O-])[C@@H](O)[C@H]2O)C(*)=C1*
- H2O [water]: CHEBI:15377; formula H2O, charge 0; SMILES O
Right side:
- a pyrimidine nucleobase [pyrimidine nucleobase]: CHEBI:26432; formula C4HN2R4, charge 0; SMILES *C1=NC(=*)NC(*)=C1*
- D-ribose 5-phosphate [D-ribofuranose 5-phosphate(2−)]: CHEBI:78346; formula C5H9O8P, charge -2; SMILES O=P([O-])([O-])OC[C@H]1OC(O)[C@H](O)[C@@H]1O
Reaction SMILES (left to right): *C1=NC(=*)N([C@@H]2O[C@H](COP(=O)([O-])[O-])[C@@H](O)[C@H]2O)C(*)=C1*.[H]O[H]>>*C1=NC(=*)NC(*)=C1*.O=P([O-])([O-])OC[C@H]1OC(O)[C@H](O)[C@@H]1O
Status: approved, chemically balanced.
Gene Ontology function: GO:0047405 pyrimidine-5'-nucleotide nucleosidase activity
Cross-references: MetaCyc 3.2.2.10-RXN; KEGG R02171
General form of 2 reaction(s):
- CMP + H2O = cytosine + D-ribose 5-phosphate (RHEA:30075)
- UMP + H2O = D-ribose 5-phosphate + uracil (RHEA:52704)

Enzymes curated in Swiss-Prot (4 proteins, 4 organisms):
- Escherichia coli (strain K12): ppnN, Pyrimidine/purine nucleotide 5'-monophosphate nucleosidase (P0ADR8; experimental; PMID:27941785)
- Escherichia coli O157:H7: ppnN, Pyrimidine/purine nucleotide 5'-monophosphate nucleosidase (P0ADS0; by similarity)
- Escherichia coli O6:H1 (strain CFT073 / ATCC 700928 / UPEC): ppnN, Pyrimidine/purine nucleotide 5'-monophosphate nucleosidase (P0ADR9; by similarity)
- Shigella flexneri: ppnN, Pyrimidine/purine nucleotide 5'-monophosphate nucleosidase (P0ADS1; by similarity)

Literature: PMID:27941785
